Phosphatidylinositol phosphate biosynthesis in Bacteroides thetaiotaomicron (strain ATCC 29148 / DSM 2079 / JCM 5827 / CCUG 10774 / NCTC 10582 / VPI-5482 / E50)

Class: Phospholipid metabolism

Member: Phosphatidylinositol phosphate synthase, gene BT_1523, UniProt Q8A7K1, EC 2.7.8.-
  a CDP-1,2-diacyl-sn-glycerol + 1D-myo-inositol 3-phosphate = a 1,2-diacyl-sn-glycero-3-phospho-(1D-myo-inositol-3-phosphate) + CMP + H(+) [RHEA:60504]
  1,2-di-(9Z-octadecenoyl)-sn-glycero-3-cytidine-5'-diphosphate + 1D-myo-inositol 3-phosphate = 1,2-di-(9Z-octadecenoyl)-sn-glycero-3-phospho-(1D-myo-inositol-3-phosphate) + CMP + H(+) [RHEA:61216]
  Cofactors: Mg(2+)
  Location: Membrane; Multi-pass membrane protein
  Function: Catalyzes the conjugation of the 1'-hydroxyl group of D-myo-inositol-3-phosphate (also named L-myo-inositol-1-phosphate) with a lipid tail of cytidine diphosphate diacylglycerol (CDP-DAG), forming phosphatidylinositol phosphate (PIP) and CMP (PubMed:35080445). PIP is a precursor of phosphatidylinositol (PI) (PubMed:35080445).
  Evidence for the pathway: by similarity
